methyl-CpG-binding domain protein 5
KEGG ortholog K23219
Symbol: MBD5

[Pathways]
  Polycomb repressive complex (map03083)

[Diseases]
  Autosomal dominant intellectual developmental disorder (H00773)

[Functional classification]
  KEGG Orthology (KO) > Brite Hierarchies > Protein families: genetic information processing > Chromosome and associated proteins
  Chromosome and associated proteins > Eukaryotic type > Histone modification proteins > Polycomb repressive complex (PRC) and associated proteins > PR-DUB complex
  Chromosome and associated proteins > Eukaryotic type > Heterochromatin formation proteins > MBPs (metylated DNA binding proteins)

[Genes in model organisms]
  Homo sapiens (human): MBD5
  Mus musculus (house mouse): Mbd5
  Drosophila melanogaster (fruit fly): sba
  Rattus norvegicus (rat): Mbd5

[References]
  Wagenstaller J et al. Copy-number variations measured by single-nucleotide-polymorphism oligonucleotide arrays in patients with mental retardation. Am J Hum Genet 81:768-79 (2007) PMID:17847001
